Caption: a Griseorhodin A biosynthetic gene cluster encoding, e.g., the minimal type II polyketide synthase (PKS), cyclases, and tailoring enzymes. b Initial steps afford a reactive acyl-carrier protein (ACP)-bound poly-β-ketone, which is subsequently cyclized and modified to 3. Compounds 3 and 11 were previously identified in the course of gene deletion experiments (ΔgrhO5 and ΔgrhO6, respectively, encoding flavin-dependent tailoring enzymes investigated in this work) and assigned as putative advanced intermediates. The conversion of 3 into 4 via 8 and 11 (dashed box) and additional intermediates was elucidated in this work. A ketoreductase (presumably GrhO10) then converts 4 into 13. c Examples of mature rubromycins likely formed from 13.
Paper: Enzymatic spiroketal formation via oxidative rearrangement of pentangular polyketides. Britta Frensch, et al. Nat Commun. 2021;12:1431. PMC7933358, F1
Pathway figure: Enzymatic spiroketal formation via oxidative rearrangement of pentangular polyketides
